EC 3.5.1.5: urease (BRENDA) (part 10 of 10)
Reaction: Urea + H2O = CO2 + 2 NH3

Protein in Klebsiella / Pseudomonas / Staphylococcus sp.: studied in [Krajewska 2009]
Substrates and products in Klebsiella / Pseudomonas / Staphylococcus sp.: urea + H2O -> CO2 + NH3 [Krajewska 2009]
Function in Klebsiella / Pseudomonas / Staphylococcus sp.: physiological function (ureolytic bacterium responsible for the formation of urinary stones in human) [Krajewska 2009]
Names used in Klebsiella / Pseudomonas / Staphylococcus sp.: urease [Krajewska 2009]

Protein in Nitellopsis obtusa: studied in [Krajewska 2009]
Substrates and products in Nitellopsis obtusa: urea + H2O -> CO2 + NH3 [Krajewska 2009]
KM in Nitellopsis obtusa: 4.5 mM for Urea (pH and temperature not specified in the publication) [Krajewska 2009]
Names used in Nitellopsis obtusa: urease [Krajewska 2009]

Protein in Rhodobacter capsulatus E1F1: studied in [del Mar Dobao 1993]
Natural substrates and products in Rhodobacter capsulatus E1F1: urea + H2O -> ? (NH4+ inhibits urease expression) [del Mar Dobao 1993]
Substrates and products in Rhodobacter capsulatus E1F1: urea + H2O -> CO2 + NH3 [del Mar Dobao 1993]

Protein in Actinomyces naeslundii WVU45: ureA (Q9Z395) [Morou-Bermudez 1999]
Natural substrates and products in Actinomyces naeslundii WVU45: urea + H2O -> ? (urea can be utilized as a nitrogen source via a urease-dependent pathway, the ureolysis can protect the organism against environmental acidification at physiologically relevant pH values. Therefor, urease can confer to Actinomyces naeslundii critical selective advantages over nonureolytic organisms in dental plaque) [Morou-Bermudez 1999]
Substrates and products in Actinomyces naeslundii WVU45: urea + H2O -> CO2 + NH3 [Morou-Bermudez 1999]

Protein in Streptococcus thermophilus: studied in [Arioli 2007, Zotta 2008]
Source tissue in Streptococcus thermophilus: culture condition:milk-grown cell (expression of the urease operon is sensitive to the aspartate concentration in milk and to the cell availability of glutamate, glutamine, and ammonium ions) [Arioli 2007]; optimal pH for urease activity in whole and permeabilized cells and of cell free extracts differs slightly, but is in the range 6.0-7.0. Significant activity is retained at pH 3.0 and 8.0, and, for cell free extracts, at pH 4.0 in the presence of ethanol. Urease production is evaluated in fermentations with pH control (5.25-6.5) and without pH control. Very little urease is produced in absence of urea, which at 5 g/l slows growth significantly in fermentations without pH control, but prevented a decrease in pH below 5.1 and results in higher final biomass. Optimal pH for growth is between 6.0 and 6.5 but specific urease activity is higher for fermentations at low pH at the beginning of the exponential phase. However, a higher total urease activity is obtained at pH 6.0 and 6.5 because of higher biomass [Zotta 2008]

Protein in Enterobacter sp. R-SYB082: R-SYB082 [Yang 2010]
Substrates and products in Enterobacter sp. R-SYB082: urea + H2O -> CO2 + NH3 [Yang 2010]; urea + H2O -> CO2 + 2 NH3 [Yang 2010]

Protein in Vibrio parahaemolyticus: strain TH3996 [Park 2009]
Expression in Vibrio parahaemolyticus: up-regulated (urease activity of Vibrio parahaemolyticus is intimately related to the transcriptional activity of UreR (transcriptional activator). Two nucleotides located at positions -108 and -66 upstream of the methionine initiation codon for UreR play a critical role for temperature-dependent urease activity in strain TH3996) [Park 2009]
Names used in Vibrio parahaemolyticus: urease [Park 2009]

Protein in Limosilactobacillus reuteri CICC6124: B3XPZ2, B3XPZ3, B3XPZ4 (B3XPZ2: subunit alpha; the sequence of urease gene cluster ureABCEFGD in Lactobacillus reuteri CICC6124 is identical to that of the strain Lactobacillus reuteri 100-23; B3XPZ3: subunit beta; the sequence of urease gene cluster ureABCEFGD in Lactobacillus reuteri CICC6124 is identical to that of the strain Lactobacillus reuteri 100-23; B3XPZ4: subunit gamma; the sequence of urease gene cluster ureABCEFGD in Lactobacillus reuteri CICC6124 is identical to that of the strain Lactobacillus reuteri 100-23) [Yang 2014]
Natural substrates and products in Limosilactobacillus reuteri CICC6124: by incubating the enzyme (50 U/L) at 20°C for 60 h, about 95.8% of urea in rice wine is removed [Yang 2014]; urea + H2O -> CO2 + 2 NH3 [Yang 2014]

Protein in Sporosarcina pasteurii DSM 33: ureA (P41022), ureB (P41021), ureC (P41020) (P41022 i.e. subunit A, P41021 i.e. subunit B, P41020 i.e. subunit C) [Benini 2013]; ureA (P41022) [Mazzei 2016]
Natural substrates and products in Sporosarcina pasteurii DSM 33: urea + H2O -> CO2 + 2 NH3 [Benini 2013, Mazzei 2016]

Protein in Helicobacter pylori ATCC 43504: studied in [Sheng 2015, Qu 2015, Pan 2016]
Natural substrates and products in Helicobacter pylori ATCC 43504: urea + H2O -> CO2 + 2 NH3 [Pan 2016]
Substrates and products in Helicobacter pylori ATCC 43504: urea + H2O -> CO2 + 2 NH3 [Sheng 2015]

Protein in Providencia rettgeri CGMCC 8326 / Providencia rettgeri JN-B815: A0A1U8X5K7 [Zhang 2016, Liu 2017]
Natural substrates and products in Providencia rettgeri CGMCC 8326 / Providencia rettgeri JN-B815: the enzyme exhibits not only urease activity, but also urethanase (EC 3.5.1.75) activity [Zhang 2016, Liu 2017]; urea + H2O -> CO2 + 2 NH3 [Zhang 2016, Liu 2017]

Protein in Cornu aspersum: studied in [Dixon 1976]
Substrates and products in Cornu aspersum: urea + H2O -> CO2 + NH3 [Dixon 1976]

Protein in Lactobacillus sp. / Ligilactobacillus ruminis PG-98 / Limosilactobacillus fermentum IFO 14511 / Limosilactobacillus reuteri RT-5 / Paucilactobacillus vaccinostercus / Streptococcus salivarius PG-202: studied in [Kakimoto 1990]
Substrates and products in Lactobacillus sp. / Ligilactobacillus ruminis PG-98 / Limosilactobacillus fermentum IFO 14511 / Limosilactobacillus reuteri RT-5 / Paucilactobacillus vaccinostercus / Streptococcus salivarius PG-202: urea + H2O -> CO2 + NH3 [Kakimoto 1990]

Protein in Ligilactobacillus animalis MU-4: MU-4 [Kakimoto 1990]
Substrates and products in Ligilactobacillus animalis MU-4: urea + H2O -> CO2 + NH3 [Kakimoto 1990]

Protein in Streptococcus mitior PG-118: PG-118 [Kakimoto 1990]
Substrates and products in Streptococcus mitior PG-118: urea + H2O -> CO2 + NH3 [Kakimoto 1990]

Protein in Escherichia coli: studied in [Nakano 2004]
Application in Escherichia coli: medicine (lack of enzyme activity in most enterohaemorrhagic strains is due to a premature stop codon in ureD encoding a chaperone protein of the urease gene cluster) [Nakano 2004]

Protein in Proteus vulgaris CCM 1956: CCM 1956 [Vassiliou 2008]
Substrates and products in Proteus vulgaris CCM 1956: urea + H2O -> CO2 + 2 NH3 [Vassiliou 2008]

Protein in Sporosarcina pasteurii CCM 2056: CCM 2056 [Vassiliou 2008]
Substrates and products in Sporosarcina pasteurii CCM 2056: urea + H2O -> CO2 + 2 NH3 [Vassiliou 2008]

Protein in Sporosarcina pasteurii CCM 2056T: studied in [Berlicki 2012]
Substrates and products in Sporosarcina pasteurii CCM 2056T: urea + H2O -> 2 NH3 + CO2 [Berlicki 2012]

Protein in Proteus mirabilis ATCC 12453: 20 clinical isolates [Ranjbar-Omid 2015]
Natural substrates and products in Proteus mirabilis ATCC 12453: urea + H2O -> CO2 + 2 NH3 [Ranjbar-Omid 2015]

Protein in Lysinibacillus sphaericus MTCC 5100: studied in [Singh 2017]
Natural substrates and products in Lysinibacillus sphaericus MTCC 5100: urea + H2O -> CO2 + 2 NH3 [Singh 2017]

Protein in Helicobacter pylori ATCC 700392: ureA (P14916) [Alomari 2019, Arora 2018]
Substrates and products in Helicobacter pylori ATCC 700392: urea + H2O -> CO2 + 2 NH3 [Alomari 2019]

Protein in Cryptococcus gattii VGI R265: URE1 (Q2QEI4) (hypervirulent strain R265, serotype B, mating type alpha) [Feder 2015]
Natural substrates and products in Cryptococcus gattii VGI R265: urea + H2O -> CO2 + 2 NH3 [Feder 2015]

Protein in Bacillus paralicheniformis: studied in [Jeong 2018]
Natural substrates and products in Bacillus paralicheniformis: urea + H2O -> CO2 + 2 NH3 [Jeong 2018]

Protein in Glutamicibacter creatinolyticus MTCC 5604: studied in [Rajendran 2019]
Natural substrates and products in Glutamicibacter creatinolyticus MTCC 5604: urea + H2O -> CO2 + 2 NH3 [Rajendran 2019]

Protein in Haloarcula aidinensis / Haloarcula hispanica ATCC 33960 / Haloarcula japonica: studied in [Mizuki 2004]

Protein in Haloarcula marismortui / Haloarcula marismortui DSM 3752: ureC (Q75ZQ5), ureB (Q75ZQ6), ureA (Q75ZQ4) (Q75ZQ5: subunit alpha, Q75ZQ6: subunit beta, Q75ZQ4: subunit gamma) [Mizuki 2004]

References:
[Dixon 1976] Dixon, N.E.; Gazzola, C.; Blakeley, R.L.; Zerner, B. Metal ions in enzymes using ammonia or amides (1976), Science, 191, 1144-1150.
[Kakimoto 1990] Kakimoto, S.; Miyashita, H.; Sumino, Y.; Akiyama, S. Properties of acid ureases from Lactobacilus and Streptococcus strains (1990), Agric. Biol. Chem., 54, 381-386.
[del Mar Dobao 1993] del Mar Dobao, M.; Castillo, F.; Pineda, M. Characterization of urease from the phototrophic bacterium Rhodobacter capsulatus E1F1 (1993), Curr. Microbiol., 27, 119-123.
[Morou-Bermudez 1999] Morou-Bermudez, E.; Burne, R.A. Genetic and physiologic characterization of urease of Actinomyces naeslundii (1999), Infect. Immun., 67, 504-512.
[Nakano 2004] Nakano, M.; Iida, T.; Honda, T. Urease activity of enterohaemorrhagic Escherichia coli depends on a specific one-base substitution in ureD (2004), Microbiology, 150, 3483-3489.
[Arioli 2007] Arioli, S.; Monnet, C.; Guglielmetti, S.; Parini, C.; De Noni, I.; Hogenboom, J.; Halami, P.M.; Mora, D. Aspartate biosynthesis is essential for the growth of Streptococcus thermophilus in milk, and aspartate availability modulates the level of urease activity (2007), Appl. Environ. Microbiol., 73, 5789-5796.
[Zotta 2008] Zotta, T.; Ricciardi, A.; Rossano, R.; Parente, E. Urease production by Streptococcus thermophilus (2008), Food Microbiol., 25, 113-119.
[Yang 2010] Yang, L.Q.; Wang, S.H.; Tian, Y.P. Purification, properties, and application of a novel acid urease from Enterobacter sp. (2010), Appl. Biochem. Biotechnol., 160, 303-313.
[Vassiliou 2008] Vassiliou, S.; Grabowiecka, A.; Kosikowska, P.; Yiotakis, A.; Kafarski, P.; Berlicki, L. Design, synthesis, and evaluation of novel organophosphorus inhibitors of bacterial ureases (2008), J. Med. Chem., 51, 5736-5744.
[Park 2009] Park, K.S.; Lee, S.J.; Chung, Y.H.; Iida, T.; Honda, T. Temperature-dependency urease activity in Vibrio parahaemolyticus is related to transcriptional activator UreR (2009), J. Microbiol. Biotechnol., 19, 1456-1463.
[Krajewska 2009] Krajewska, B. Ureases I. Functional, catalytic and kinetic properties: A review (2009), J. Mol. Catal. B, 59, 9-21.
[Berlicki 2012] Berlicki, L.; Bochno, M.; Grabowiecka, A.; Bialas, A.; Kosikowska, P.; Kafarski, P. N-Substituted aminomethanephosphonic and aminomethane-P-methylphosphinic acids as inhibitors of ureases (2012), Amino Acids, 42, 1937-1945.
[Mizuki 2004] Mizuki, T.; Kamekura, M.; DasSarma, S.; Fukushima, T.; Usami, R.; Yoshida, Y.; Horikoshi, K. Ureases of extreme halophiles of the genus Haloarcula with a unique structure of gene cluster (2004), Biosci. Biotechnol. Biochem., 68, 397-406.
[Yang 2014] Yang, Y.; Kang, Z.; Zhou, J.; Chen, J.; Du, G. High-level expression and characterization of recombinant acid urease for enzymatic degradation of urea in rice wine (2014), Appl. Microbiol. Biotechnol., 99, 301-308.
[Ranjbar-Omid 2015] Ranjbar-Omid, M.; Arzanlou, M.; Amani, M.; Al-Hashem, S.K.; Mozafari, N.A.; Doghaheh, H.P. Allicin from garlic inhibits the biofilm formation and urease activity of Proteus mirabilis in vitro (2015), FEMS Microbiol. Lett., 362, fnv049.
[Benini 2013] Benini, S.; Kosikowska, P.; Cianci, M.; Mazzei, L.; Vara, A.; Berlicki, L.; Ciurli, S. The crystal structure of Sporosarcina pasteurii urease in a complex with citrate provides new hints for inhibitor design (2013), J. Biol. Inorg. Chem., 18, 391-399.
[Sheng 2015] Sheng, G.H.; Chen, X.F.; Li, J.; Chen, J.; Xu, Y.; Han, Y.W.; Yang, T.; You, Z.; Zhu, H.L. Synthesis, crystal structures and urease inhibition of N-(2-bromobenzylidene)-2-(4-nitrophenoxy) acetohydrazide and N-(4-nitrobenzylidene)-2-(4-nitrophenoxy)acetohydrazide (2015), Acta Chim. Slov., 62, 940-946 .
[Singh 2017] Singh, A.; Singh, M.; Verma, N. Extraction, purification, kinetic characterization and immobilization of urease from Bacillus sphaericus MTCC 5100 (2017), Biocatal. Agricult. Biotechnol., 12, 341-347 .
[Alomari 2019] Alomari, M.; Taha, M.; Imran, S.; Jamil, W.; Selvaraj, M.; Uddin, N.; Rahim, F. Design, synthesis, in vitro evaluation, molecular docking and ADME properties studies of hybrid bis-coumarin with thiadiazole as a new inhibitor of urease (2019), Bioorg. Chem., 92, 103235 .
[Qu 2015] Qu, D.; Niu, F.; Zhao, X.; Yan, K.X.; Ye, Y.T.; Wang, J.; Zhang, M.; You, Z. Synthesis, crystal structures, and urease inhibition of an acetohydroxamate-coordinated oxovanadium(V) complex derived from N-(3-bromo-2-hydroxybenzylidene)-4-methoxybenzohydrazide (2015), Bioorg. Med. Chem., 23, 1944-1949 .
[Feder 2015] Feder, V.; Kmetzsch, L.; Staats, C.C.; Vidal-Figueiredo, N.; Ligabue-Braun, R.; Carlini, C.R.; Vainstein, M.H. Cryptococcus gattii urease as a virulence factor and the relevance of enzymatic activity in cryptococcosis pathogenesis (2015), FEBS J., 282, 1406-1418 .
[Zhang 2016] Zhang, Q.; Zha, X.; Zhou, N.; Tian, Y. Preparation of crosslinked enzyme aggregates (CLEAs) of acid urease with urethanase activity and their application (2016), J. Basic Microbiol., 56, 422-431 .
[Mazzei 2016] Mazzei, L.; Cianci, M.; Benini, S.; Bertini, L.; Musiani, F.; Ciurli, S. Kinetic and structural studies reveal a unique binding mode of sulfite to the nickel center in urease (2016), J. Inorg. Biochem., 154, 42-49 .
[Pan 2016] Pan, L.; Wang, C.; Yan, K.; Zhao, K.; Sheng, G.; Zhu, H.; Zhao, X.; Qu, D.; Niu, F.; You, Z. Synthesis, structures and Helicobacter pylori urease inhibitory activity of copper(II) complexes with tridentate aroylhydrazone ligands (2016), J. Inorg. Biochem., 159, 22-28 .
[Jeong 2018] Jeong, D.W.; Lee, B.; Lee, H.; Jeong, K.; Jang, M.; Lee, J.H. Urease characteristics and phylogenetic status of Bacillus paralicheniformis (2018), J. Microbiol. Biotechnol., 28, 1992-1998 .
[Arora 2018] Arora, R.; Issar, U.; Kakkar, R. In silico study of the active site of Helicobacter pylori urease and its inhibition by hydroxamic acids (2018), J. Mol. Graph. Model., 83, 64-73 .
[Rajendran 2019] Rajendran, R.; Pandi, A.; Ramchary, A.; Thiagarajan, H.; Panneerselvam, J.; Niraikulam, A.; Kuppuswami, G.M.; Ramudu, K.N. Extracellular urease from Arthrobacter creatinolyticus MTCC 5604 scale up, purification and its cytotoxic effect thereof (2019), Mol. Biol. Rep., 46, 133-141 .
[Liu 2017] Liu, X.; Zhang, Q.; Zhou, N.; Tian, Y. Expression of an acid urease with urethanase activity in E. coli and analysis of urease gene (2017), Mol. Biotechnol., 59, 84-97 .